MIR520F (Homo sapiens): relations recorded in Comparative Toxicogenomics Database

MIR520F is affected by Lactic Acid [PMID 30851411]; methylisothiazolinone [PMID 31629900].